Curated chemical-gene interactions, Comparative Toxicogenomics Database
Organism: Sus scrofa

Effects on cell and tissue processes:
- [deoxynivalenol affects regulation of cellular metabolic process] which results in decreased abundance of the compound, in Intestinal Mucosa, Cell Line (PMID 35307453)

Compound: 11-hydroxyprogesterone 11-glucuronide (MeSH C061068)
